Pathway figure: Effector signaling pathways activated during ischemia preconditioning
Paper: Signal Transducers and Activators of Transcription: STATs-Mediated Mitochondrial Neuroprotection. Hung Wen Lin, et al. Antioxid Redox Signal. 2011 May 15;14(10):1853-1861. PMC3078497, F1
Automatic matches of the figure's words to Homo sapiens gene names (unchecked): STAT3, GSK3B, BAD

Caption: Schematic diagram of the effector signaling pathways activated during ischemia preconditioning. Multiple signaling pathways are activated by ischemia preconditioning (IPC) that target different pathological features of the ischemic brain, leading to neuroprotection. Ischemia exposure allows for the accumulation of HIF-1α and the transcriptional activation of hypoxia regulated genes such as erythropoietin, inducible nitric oxide synthase, glycolytic proteins, and vascular endothelial growth factor (VEGF). Activation of the phosphoinositide 3 kinase (PI3K)-Akt pathway acts as a negative regulator of many pro-apoptotic proteins such as GSK3(and BAD; thereby maintaining the mitochondrial permeability transition pore (mPTP) in a closed configuration. Epsilon PKC (ɛPKC) phosphorylation is associated with the opening of the mitochondrial ATP sensitive potassium channels (mtK+-ATP), which provides mitochondrial protection. Epsilon PKC activates the RAS–RAF–MEK–ERK1/2 signaling pathway, leading to STAT3 phosphorylation and nuclear translocation through receptor tyrosine kinase activation (RTK). In the nucleus, STAT3 enhances COX-2 expression, leading to neuroprotection. Recent research suggests that STATs may also play a role in mitochondrial bioenergetics, suggesting a possible role of mitochondrial localized STATs in IPC-mediated neuroprotection.
